gamma-Glu-S-BzCys-PhGly diethyl ester
Homo sapiens, Comparative Toxicogenomics Database, MeSH C096329

Interactions in context:
- gamma-Glu-S-BzCys-PhGly diethyl ester inhibits the reaction [GSTP1 protein results in increased susceptibility to Deoxycholic Acid] (PMID 15300575)
